MNXR148577: 6-(D-glucose-1-phospho)-D-mannosylglycoprotein glucose-1-phosphohydrolase

Reaction: alpha-D-glucose 1-phosphate + D-Mannosylglycoprotein = 6-(alpha-D-glucose-1-phospho)-alpha-D-mannosyl derivative + H2O
Not balanced or not checked.
EC numbers: 3.1.4.51 (glucose-1-phospho-D-mannosylglycoprotein phosphodiesterase)

The same reaction in each source database:
- KEGG R04180 (6-(D-glucose-1-phospho)-D-mannosylglycoprotein glucose-1-phosphohydrolase): 6-(D-Glucose-1-phospho)-D-mannosylglycoprotein + H2O <=> D-Glucose 1-phosphate + D-Mannosylglycoprotein
